Caption: The biosynthetic pathway of anthocyanins. CHS: chalcone synthase; CHI: chalcone isomerase; F3H: flavanone 3-hydroxylase; F3′5′H: flavonoid-3′5′-hydroxylase; F3′H: flavonoid-3′-hydroxylase; FLS: flavonol synthase; DFR: dihydroflavonol 4-reductase; ANS: anthocyanin synthase; ANR: anthocyanidin reductase; GT: glycosyl transferases; AT: acyl transferase; MT: methyl transferase. The key enzymes involved in delphinidin biosynthesis pathway were highlighted blue
Paper: Transcriptome data-based screening of potential host of genetic
transformation for a blue-hued Bougainvillea
transgene. Rong Sun, et al. Genet Mol Biol. 2024 Mar 04;47(1). PMC10941975, F4
Pathway figure: Transcriptome data-based screening of potential host of genetic transformation for a blue-hued Bougainvillea transgene
